# Tetranitromethane
KEGG compound C19300

## Properties
- Formula: CN4O8
- Exact mass: 195.9716
- Mol weight: 196.03

## Cross-references
- CAS: 509-14-8
- PubChem: 124489972
- ChEBI: 82372
